MIBiG BGC0002384: lysocin E

Organism: Lysobacter sp. (NCBI taxon 72226)
Biosynthetic class: NRPS, Type I
Locus: MT410681.1, positions 1-85800. Evidence linking the locus to the compound: Knock-out studies
Annotation: completeness unknown, quality questionable.

Compounds
lysocin E: SMILES CC[C@H](C)[C@@H]1NC(=O)[C@@H](CC2=C[NH]C3=CC=CC=C23)NC(=O)[C@@H](CCC(N)=O)NC(=O)[C@H](CCC(=O)O)NC(=O)[C@@H](CCCN=C(N)N)NC(=O)[C@H](CC(C)C)NC(=O)[C@@H](CC2=CC=CC=C2)N(C)C(=O)CNC(=O)[C@H](CO)NC(=O)[C@@H](CCCN=C(N)N)NC(=O)[C@@H](NC(=O)C[C@H](O)CC(C)C)[C@@H](C)OC(=O)[C@H]([C@@H](C)O)NC1=O; database ids npatlas:NPA032822

Genes, in cluster order
QWM97301.1 (208 aa, - strand): polysaccharide export protein. predicted role: transport; domains Poly_export
QWM97302.1 (46 aa, + strand): hypothetical protein
QWM97303.1 (504 aa, - strand): undecaprenyl-phosphate glucose phosphotransferase. predicted role: biosynthetic, additional; domains Bac_transf
QWM97304.1 (279 aa, - strand): porin family protein
QWM97305.1 (257 aa, + strand): hypothetical protein
QWM97306.1 (207 aa, + strand): sigma-70 family RNA polymerase sigma factor. predicted role: regulatory
QWM97307.1 (246 aa, + strand): hypothetical protein
QWM97308.1 (253 aa, + strand): acyl-CoA desaturase
QWM97309.1 (435 aa, + strand): FAD-dependent oxidoreductase. predicted role: biosynthetic, additional; domains DAO
QWM97310.1 (264 aa, + strand): hypothetical protein
QWM97311.1 (429 aa, + strand): class I SAM-dependent methyltransferase
QWM97312.1 (180 aa, + strand): hypothetical protein
QWM97313.1 (268 aa, + strand): hypothetical protein
QWM97314.1 (363 aa, + strand): class I SAM-dependent methyltransferase. predicted role: biosynthetic, additional; domain order oMT
QWM97315.1 (161 aa, + strand): hypothetical protein
QWM97316.1 (328 aa, + strand): ATP-binding protein
QWM97317.1 (135 aa, + strand): hypothetical protein
QWM97318.1 (586 aa, + strand): ABC transporter ATP-binding protein. predicted role: transport
QWM97319.1 (9232 aa, + strand): non-ribosomal peptide synthetase. predicted role: biosynthetic; domain order Condensation_Starter - AMP-binding - PCP - Condensation_LCL - AMP-binding - PCP - Epimerization - TIGR01720 - Condensation_DCL - AMP-binding - PCP - Condensation_LCL - AMP-binding - PCP - Condensation_LCL - AMP-binding - nMT - PCP - Epimerization - TIGR01720 - Condensation_DCL - AMP-binding - PCP - Condensation_LCL - AMP-binding - PCP - Epimerization - TIGR01720
QWM97320.1 (6471 aa, + strand): non-ribosomal peptide synthetase. predicted role: biosynthetic; domain order NRPS-COM_Nterm - Condensation_DCL - AMP-binding - PCP - Condensation_LCL - AMP-binding - PCP - Epimerization - TIGR01720 - Condensation_DCL - AMP-binding - PCP - Epimerization - TIGR01720 - Condensation_DCL - AMP-binding - PCP - Condensation_LCL - AMP-binding - PCP - Thioesterase
QWM97321.1 (76 aa, + strand): MbtH family protein. predicted role: biosynthetic, additional
QWM97322.1 (108 aa, - strand): copper amine oxidase
QWM97323.1 (609 aa, - strand): NADH:ubiquinone oxidoreductase, Na(+)-translocating, F subunit. predicted role: other
QWM97324.1 (230 aa, - strand): hypothetical protein
QWM97325.1 (902 aa, - strand): TonB-dependent receptor. predicted role: transport
QWM97326.1 (244 aa, + strand): histidine utilization repressor. predicted role: regulatory
QWM97327.1 (449 aa, + strand): hypothetical protein
QWM97328.1 (124 aa, + strand): hypothetical protein
QWM97329.1 (293 aa, + strand): alpha/beta hydrolase. predicted role: biosynthetic, additional; domains PF00561, Abhydrolase_6
QWM97330.1 (214 aa, - strand): glutathione S-transferase. predicted role: biosynthetic, additional; domains GST_N_3, GST_C
QWM97331.1 (86 aa, - strand): hypothetical protein
QWM97332.1 (146 aa, - strand): hypothetical protein
QWM97333.1 (663 aa, + strand): sulfatase
QWM97334.1 (623 aa, - strand): ABC transporter ATP-binding protein. predicted role: transport

Assembly line
Modules named Unk have no recorded position, so they may be out of order or listed twice.
Module Unk01 on QWM97319.1 (NRPS type1): adenylation selecting threonine [Structure-based inference [PMID 32610008]]
Module Unk02 on QWM97319.1 (NRPS type1): adenylation selecting arginine [Structure-based inference [PMID 32610008]]
Module Unk03 on QWM97319.1 (NRPS type1): adenylation selecting serine [Structure-based inference [PMID 32610008]]
Module Unk04 on QWM97319.1 (NRPS type1): adenylation selecting glycine [Structure-based inference [PMID 32610008]]
Module Unk05 on QWM97319.1 (NRPS type1): adenylation selecting phenylalanine [Structure-based inference [PMID 32610008]]
Module Unk06 on QWM97319.1 (NRPS type1): adenylation selecting leucine [Structure-based inference [PMID 32610008]]
Module Unk07 on QWM97319.1 (NRPS type1): adenylation selecting arginine [Structure-based inference [PMID 32610008]]
Module Unk08 on QWM97320.1 (NRPS type1): adenylation selecting glutamic acid [Structure-based inference [PMID 32610008]]
Module Unk09 on QWM97320.1 (NRPS type1): adenylation selecting glutamine [Structure-based inference [PMID 32610008]]
Module Unk10 on QWM97320.1 (NRPS type1): adenylation selecting tryptophan [Structure-based inference [PMID 32610008]]
Module Unk11 on QWM97320.1 (NRPS type1): adenylation selecting isoleucine, valine [Structure-based inference; Mass spectrometry]
Module Unk12 on QWM97320.1 (NRPS type1): adenylation selecting threonine [Structure-based inference [PMID 32610008]]

References: PMID 32610008, doi:10.1021/acssynbio.0c00067